Participants:
- 4beta-hydroxymethyl-4alpha-methylzymosterol [4β-hydroxymethyl-4α-methyl-5α-cholesta-8,24-dien-3β-ol]: CHEBI:143572; formula C29H48O2, charge 0; SMILES CC(C)=CCC[C@@H](C)[C@H]1CC[C@H]2C3=C(CC[C@]12C)[C@@]1(C)CC[C@H](O)[C@](C)(CO)[C@@H]1CC3
- NADH [NADH(2−)]: CHEBI:57945; formula C21H27N7O14P2, charge -2; SMILES NC(=O)C1=CN([C@@H]2O[C@H](COP(=O)([O-])OP(=O)([O-])OC[C@H]3O[C@@H](n4cnc5c(N)ncnc54)[C@H](O)[C@@H]3O)[C@@H](O)[C@H]2O)C=CC1
- O2 [dioxygen]: CHEBI:15379; formula O2, charge 0; SMILES O=O
- H(+) [hydron]: CHEBI:15378; formula H, charge 1; SMILES [H+]
- 4beta-formylmethyl-4alpha-methyl-5alpha-cholesta-8,24-dien-3beta-ol [4β-formyl-4α-methyl-5α-cholesta-8,24-dien-3β-ol]: CHEBI:143573; formula C29H46O2, charge 0; SMILES CC(C)=CCC[C@@H](C)[C@H]1CC[C@H]2C3=C(CC[C@]12C)[C@@]1(C)CC[C@H](O)[C@](C)(C=O)[C@@H]1CC3
- NAD(+) [NAD(1−)]: CHEBI:57540; formula C21H26N7O14P2, charge -1; SMILES NC(=O)c1ccc[n+]([C@@H]2O[C@H](COP(=O)([O-])OP(=O)([O-])OC[C@H]3O[C@@H](n4cnc5c(N)ncnc54)[C@H](O)[C@@H]3O)[C@@H](O)[C@H]2O)c1
- 2 x H2O [water]: CHEBI:15377; formula H2O, charge 0; SMILES O
Reaction SMILES (left to right): [H][C@@]12CCC3=C(CC[C@@]4(C)[C@@]3([H])CC[C@]4([H])[C@H](C)CCC=C(C)C)[C@@]1(C)CC[C@H](O)[C@]2(C)CO.NC(=O)C1=CN([C@@H]2O[C@H](COP(=O)([O-])OP(=O)([O-])OC[C@H]3O[C@@H](N4C=NC5=C4N=CN=C5N)[C@H](O)[C@@H]3O)[C@@H](O)[C@H]2O)C=CC1.O=O.[H+]>>[H][C@@]12CCC3=C(CC[C@@]4(C)[C@@]3([H])CC[C@]4([H])[C@H](C)CCC=C(C)C)[C@@]1(C)CC[C@H](O)[C@]2(C)C=O.NC(=O)C1=CC=C[N+]([C@@H]2O[C@H](COP(=O)([O-])OP(=O)([O-])OC[C@H]3O[C@@H](N4C=NC5=C4N=CN=C5N)[C@H](O)[C@@H]3O)[C@@H](O)[C@H]2O)=C1.[H]O[H].[H]O[H]
Status: approved, chemically balanced.

Enzymes curated in Swiss-Prot (1 proteins, 1 organisms):
- Methylococcus capsulatus (strain ATCC 33009 / NCIMB 11132 / Bath): sdmA, 4beta-methylsterol monooxygenase (Q60A55; experimental; PMID:29784781)

Literature: PMID:29784781

These participants make up RHEA:60076: 4beta-hydroxymethyl-4alpha-methylzymosterol + NADH + O2 + H(+) = 4beta-formylmethyl-4alpha-methyl-5alpha-cholesta-8,24-dien-3beta-ol + NAD(+) + 2 H2O
Cross-references: MetaCyc RXN-20113
Comment: RHEA:60076 part of RHEA:60068.
Specific form of: a 3beta-hydroxy-4beta-hydroxymethyl-4alpha-methylsteroid + NADH + O2 + H(+) = a 3beta-hydroxy-4beta-formyl-4alpha-methylsteroid + NAD(+) + 2 H2O (RHEA:60056)
